Rorc (MGI:MGI:104856)
Organism: Mus musculus
Type: Gene Ontology causal activity model

Annotated activities:
- Rorc acts causally upstream of or within lymph node development [mutant phenotype: PMID 14691482]
- Rorc acts causally upstream of or within regulation of gamma-delta T cell differentiation [direct assay: PMID 21737317]
- Rorc acts causally upstream of or within interleukin-17 production [mutant phenotype: PMID 25470037]
- Rorc acts causally upstream of or within T-helper 17 cell differentiation [direct assay: PMID 18792410]
- Rorc acts causally upstream of or within alpha-beta T cell differentiation (occurs in small intestine; results in acquisition of features of mature alpha-beta T cell) [mutant phenotype: PMID 15247480]
- Rorc acts causally upstream of or within cell differentiation [mutant phenotype: PMID 14691482]
- Rorc acts causally upstream of or within T cell differentiation in thymus (occurs in thymus; results in acquisition of features of double-positive, alpha-beta thymocyte) [mutant phenotype: PMID 15247480]
- Rorc acts causally upstream of or within mucosa-associated lymphoid tissue development [mutant phenotype: PMID 15247480]
- Rorc acts causally upstream of or within protein phosphorylation [mutant phenotype: PMID 15010863]
- Rorc has protein binding; input Ubr5 [physical interaction: PMID 25470037]
Other statements:
- Rorc (located in external side of plasma membrane) [direct assay: PMID 23034280]